A KEGG ortholog group

## Pathways
- Regulation of actin cytoskeleton (map04810)

The ortholog described above: CYFIP-related Rac1 interactor
KEGG ortholog K27976
Symbol: CYRI, FAM49

## Genes in model organisms
- Homo sapiens (human): CYRIB, CYRIA
- Mus musculus (house mouse): Cyrib, Cyria
- Drosophila melanogaster (fruit fly): CG32066
- Caenorhabditis elegans (nematode): R07G3.8
- Rattus norvegicus (rat): Cyria, Cyrib
- Danio rerio (zebrafish): cyria, cyribb, fam49al

## Cross-references
- GO: 0023030

## References
- Fort L et al. Fam49/CYRI interacts with Rac1 and locally suppresses protrusions. Nat Cell Biol 20:1159-1171 (2018) doi:10.1038/s41556-018-0198-9
- Whitelaw JA et al. CYRI/ Fam49 Proteins Represent a New Class of Rac1 Interactors. Commun Integr Biol 12:112-118 (2019) doi:10.1080/19420889.2019.1643665
